Reaction: decanoate + 4-nitrophenol = p-Nitrophenyl decanoate + H2O
Not balanced or not checked.
Compounds:
- decanoate (MNXM1043; chebi:27689), C10H19O2, charge -1, SMILES CCCCCCCCCC(=O)[O-]
- 4-nitrophenol (MNXM526; chebi:57917), C6H4NO3, charge -1, SMILES O=[N+]([O-])C1=CC=C([O-])C=C1
- p-Nitrophenyl decanoate (MNXM168777; sabiorkM:25497)
- H2O (WATER; mnx:WATER), H2O, charge 0, SMILES [H]O[H]

The same reaction in each source database:
- SABIO-RK: H2O + p-Nitrophenyl decanoate = Decanoate + p-Nitrophenol

Names: carboxylesterase; chlorophyllase; arylesterase
EC numbers: 3.1.1.1 (carboxylesterase); 3.1.1.14 (chlorophyllase); 3.1.1.2 (arylesterase)
Source identifiers: SABIO-RK 10552
MetaNetX MNXR129825
